Reaction: H2O + 1-Chloro-2,2-bis(4'-chlorophenyl)ethane <-> HCl + 2,2-Bis(4'-chlorophenyl)ethanol (SABIO-RK)